# UBXN1
Type: protein
Organism: Homo sapiens
Identifier: Q04323
Protein name: UBX domain-containing protein 1

Targets:
1. UBXN1 up-regulates Protein_degradation (phenotype) (indirect). PMID 15362974
2. UBXN1 up-regulates the activity of NGLY1 by binding. PMID 15362974